The mainly discussed metabolic pathway alterations in different fish organs following nanoplastic exposure
Comparative Metabolomic Approaches to Nanoplastic Toxicity in Mammalian and Aquatic Systems. Junhyuk Lee, et al. Int J Mol Sci. 2026 Jan;27(1). PMC12785257, F2

Summary of the mainly discussed metabolic pathway alterations in different fish organs following nanoplastic exposure. Asterisks indicate pathways commonly reported across multiple studies (* in 2 studies, ** in more than 2 studies). Pathways are color-coded as follows: pink for lipid metabolism, blue for nucleotide metabolism, yellow for energy metabolism, green for amino acid metabolism, and purple for other pathways
